A biochemical reaction

Equation:
4-Hydroxy-3-methoxy-benzaldehyde + L-Alanine <=> Vanillylamine + Pyruvate

Compounds:
* Pyruvate (C00022, C3H4O3)
* L-Alanine (C00041, C3H7NO2)
* 4-Hydroxy-3-methoxy-benzaldehyde (C00755, C8H8O3)
* Vanillylamine (C16666, C8H11NO2)

Substrate-product pairs:
* 4-Hydroxy-3-methoxy-benzaldehyde / Vanillylamine (RC00048)

Pathways:
* Biosynthesis of various alkaloids (map00996)
* Metabolic pathways (map01100)
* Biosynthesis of secondary metabolites (map01110)

The reaction described above: L-alanine:vanillin aminotransferase
KEGG reaction R12622

Enzymes:
* vanillin aminotransferase (EC 2.6.1.119)

Orthologs:
* vanillin aminotransferase (VAMT, K24276)
